Notch signalling pathway
NOTCH signalling in ovarian cancer angiogenesis. Jose Alejandro Perez-Fidalgo, et al. Ann Transl Med. 2020 Dec;8(24):1705. PMC7812236, F1

Notch signalling pathway. Interaction of the ligands Dll4 and Jagged with the Notch-ECD activates the secretases ADAM and gamma-secretase cleaveage the two domains of Notch (ECD and ICD). Notch-ICD is released in the cytoplasm as an active form and translocates into the nucleus. In the nucleus Notch-ICD interacts with the CSL protein that in the absence of Notch-ID is inactivated by the a co-represor. Activated CSL forms a complex with proteins p300 and MAML1 that activates the transcription of Hes and Hey Notch related genes. ECD, extracellular domain. ICD, intracellular domain.

Automatic matches of the figure's words to Homo sapiens gene names (unchecked): MAML1, HEY1, HES1, MYC
